Pathway figure: Signaling connections involved in TRPC5-initiated autophagy pathways in response to chemotherapy in breast cancer cells
Paper: TRPC5-induced autophagy promotes drug resistance in breast carcinoma via CaMKKβ/AMPKα/mTOR pathway. Peng Zhang, et al. Sci Rep. 2017;7:3158. PMC5466655, F7
Candidate Homo sapiens genes, from OCR of the figure and alias matching: PRKAA2, PRKAA1, MTOR, CAMKK2, TRPC5

Caption: Signaling connections involved in TRPC5-initiated autophagy pathways in response to chemotherapy in breast cancer cells. Chemotherapy up-regulates TRPC5 expression and then increases the basal [Ca2+]i. The increased [Ca2+]i actives CaMKKβ by phosphorylation, which in turn activates AMPKα by phosphorylation. Activation of AMPKα negatively regulates mTOR by suppressing its phosphorylation, leading to autophagy. Autophagy induced by TRPC5 during chemotherapy promotes the survival of human breast cancer cell. Arrows represent promotion events, blunt arrows indicate suppression events.
